Compound: O-Ureido-D-serine
KEGG compound C20651
Also called: (2R)-2-Amino-3-[(carbamoylamino)oxy]propanoate; (2R)-2-Amino-3-(carbamoylamino)oxypropanoic acid

[Properties]
* Formula: C4H9N3O4
* Exact mass: 163.0593
* Mol weight: 163.13

[Reactions]
* O-Ureido-D-serine + ATP + H2O <=> Cycloserine + CO2 + Ammonia + ADP + Orthophosphate (R10470, EC 6.3.3.5)
* O-Ureido-L-serine <=> O-Ureido-D-serine (R10488, EC 5.1.1.19)

[Pathways]
* Biosynthesis of various antibiotics (map00998)
* Metabolic pathways (map01100)
* Biosynthesis of secondary metabolites (map01110)

[Modules]
* Cycloserine biosynthesis, arginine/serine => cycloserine (M00785)

[Cross-references]
* CAS: 53459-31-7
* PubChem: 172232374
